Superoxides
Oryctolagus cuniculus, Comparative Toxicogenomics Database, MeSH D013481

Interactions in context:
- AGT protein modified form results in increased abundance of Superoxides (PMID 12692005)
- Gliotoxin inhibits the reaction [AGT protein modified form results in increased abundance of Superoxides] (PMID 12692005)
- Nebivolol inhibits the reaction [AGT protein modified form results in increased abundance of Superoxides] (PMID 12692005)
- CAT inhibits the reaction [[cupric chloride co-treated with Homocysteine] results in increased abundance of Superoxides] (PMID 18097500)
- Nebivolol inhibits the reaction [NOS3 protein results in increased abundance of Superoxides] (PMID 12692005)
- NOS3 protein results in decreased abundance of Superoxides (PMID 14736551)
- NOS3 protein results in increased abundance of Superoxides (PMID 12692005)
